Organism: Homo sapiens
Source: CollecTRI2
Regulator class: DNA-binding transcription factor
Content: signed links from curated resources and from text mining of abstracts (ExTRI2); counts in brackets are statements of an increase or a decrease

Repressed targets (2):
- MAP1LC3A (microtubule associated protein 1 light chain 3 alpha): ExTRI2; PMID 37804692
- NUP62 (nucleoporin 62): ExTRI2; PMID 37804692

Regulator: ZNF554 (zinc finger protein 554)
